# SARS-CoV ATTACHMENT AND ENTRY
Organism: Homo sapiens
SIGNOR pathway: SIGNOR-SCAAEView

SARS-CoV2 engages angiotensin-converting enzyme 2 (ACE2) as a receptor for viral attachment to the target cell surface. Entry requires priming of the S protein by the cellular serine protease TMPRSS2 and the endosomal cysteine proteases cathepsin B and L (CatB/L), which cleave S protein at the S1/S2 sites, allowing specific interaction between S1 and ACE2 receptor. When SARS-CoV2 binds ACE2, it is internalized by clathrin-dependent endocytosis or by direct membrane fusion of viral and cellular membranes. Binding of the Spike protein to ACE2 suppresses the expression of the receptor by increasing internalization and shedding from the cell surface. The decreased expression of ACE2 and the consequent reduction of Ang1–7 leads to the downregulation of the Ang1–7-receptor Mas1. Mas1 modulates the inflammatory response and activates a signalling cascade regulating the IRF3-mediated stimulation of the immune response.

Causal relations, from stimulus to outcome:
NRP1 (Neuropilin-1) is a component of CoV2 spike protein-NRP1 (complex).
  Evidence (other; Homo sapiens, HEK-293 cell; https://doi.org/10.1101/2020.06.07.137802): Neuropilin-1 facilitates SARS-CoV-2 cell entry and provides a possible pathway into the central nervous system To determine whether SARS-CoV-2 uses NRP1 for virus entry, we generated replication deficient lentiviruses pseudotyped with SARS-CoV-2 spike protein (S) that drive expression of green fluorescent protein (GFP) upon infection. When expressed alone, ACE2 rendered cells susceptible to infection (Fig. 1a). NRP1 alone allowed lower, yet detectable levels of infection, both in HEK-293T and in Caco2 cells (Fig. 1a,b), while cells transfected with plasmids encoding only TMPRSS2 were not infected (Fig. 1a). The co-expression of TMPRSS2 with either ACE2 or NRP1 potentiated the infection, with ACE2 together with TMPRSS2 being twice as efficient as NRP1 with TMPRSS2 (Fig. 1c)

S (Spike glycoprotein, Severe acute respiratory syndrome coronavirus 2) is a component of CoV2 spike protein-NRP1 (complex).
  Evidence (other; Homo sapiens, HEK-293 cell; https://doi.org/10.1101/2020.06.07.137802): Neuropilin-1 facilitates SARS-CoV-2 cell entry and provides a possible pathway into the central nervous system To determine whether SARS-CoV-2 uses NRP1 for virus entry, we generated replication deficient lentiviruses pseudotyped with SARS-CoV-2 spike protein (S) that drive expression of green fluorescent protein (GFP) upon infection. When expressed alone, ACE2 rendered cells susceptible to infection (Fig. 1a). NRP1 alone allowed lower, yet detectable levels of infection, both in HEK-293T and in Caco2 cells (Fig. 1a,b), while cells transfected with plasmids encoding only TMPRSS2 were not infected (Fig. 1a). The co-expression of TMPRSS2 with either ACE2 or NRP1 potentiated the infection, with ACE2 together with TMPRSS2 being twice as efficient as NRP1 with TMPRSS2 (Fig. 1c)

S (Spike glycoprotein, Severe acute respiratory syndrome coronavirus 2) is a component of CoV2 Spike protein-ACE2 (complex).
  Evidence (PMID 32155444; Chlorocebus aethiops, Vero cell): We report here that ACE2 could mediate SARS-CoV-2 S-mediated entry into cells, establishing it as a functional receptor for this newly emerged coronavirus. The SARS-CoV-2 SB engages human ACE2 (hACE2) with comparable affinity to SARS-CoV SB from viral isolates associated with the 2002–2003 epidemic (i.e., binding with high affinity to hACE2). Tight binding to hACE2 could partially explain the efficient transmission of SARS-CoV-2 in humans, as was the case for SARS-CoV.

ACE2 (Angiotensin-converting enzyme 2) is a component of Spike protein-ACE2 (complex).
  Evidence (PMID 18554741; Chlorocebus aethiops, Vero cell): Cell entry of severe acute respiratory syndrome coronavirus (SARS-CoV) is mediated by the viral spike (S) protein. Amino acids 319-510 on the S protein have been mapped as the receptor-binding domain (RBD), which mediates binding to the SARS-CoV receptor angiotensin converting enzyme 2 (ACE2) on SARS-CoV susceptible cells. Here, we demonstrate that the RBD spike protein alone can be internalized together with ACE2. We propose that after binding to ACE2, the RBD spike protein activates the ACE2 mediated cellular endocytosis signal pathway, by which SARS-CoV enters the susceptible cells.

ACE2 is a component of CoV2 Spike protein-ACE2 (complex).
  Evidence (PMID 32155444; Chlorocebus aethiops, Vero cell): We report here that ACE2 could mediate SARS-CoV-2 S-mediated entry into cells, establishing it as a functional receptor for this newly emerged coronavirus. The SARS-CoV-2 SB engages human ACE2 (hACE2) with comparable affinity to SARS-CoV SB from viral isolates associated with the 2002–2003 epidemic (i.e., binding with high affinity to hACE2). Tight binding to hACE2 could partially explain the efficient transmission of SARS-CoV-2 in humans, as was the case for SARS-CoV.

S (Spike glycoprotein, Severe acute respiratory syndrome-related coronavirus) is a component of Spike protein-ACE2 (complex).
  Evidence (PMID 18554741; Chlorocebus aethiops, Vero cell): Cell entry of severe acute respiratory syndrome coronavirus (SARS-CoV) is mediated by the viral spike (S) protein. Amino acids 319-510 on the S protein have been mapped as the receptor-binding domain (RBD), which mediates binding to the SARS-CoV receptor angiotensin converting enzyme 2 (ACE2) on SARS-CoV susceptible cells. Here, we demonstrate that the RBD spike protein alone can be internalized together with ACE2. We propose that after binding to ACE2, the RBD spike protein activates the ACE2 mediated cellular endocytosis signal pathway, by which SARS-CoV enters the susceptible cells.

aloxistatin (chemical) down-regulates the activity of CTSL by chemical inhibition.
  Evidence (PMID 32142651; Homo sapiens, HEK-293 cell): Full inhibition was attained when camostat mesylate and E-64d, an inhibitor of CatB/L, were added (Figure 4A; Figure S3B), indicating that SARS-2-S can use both CatB/L as well as TMPRSS2 for priming in these cell lines.

aloxistatin (chemical) down-regulates the activity of CTSB by chemical inhibition.
  Evidence (PMID 32142651; Homo sapiens, HEK-293 cell): Full inhibition was attained when camostat mesylate and E-64d, an inhibitor of CatB/L, were added (Figure 4A; Figure S3B), indicating that SARS-2-S can use both CatB/L as well as TMPRSS2 for priming in these cell lines.

chloroquine (chemical) down-regulates the activity of ACE2 by chemical inhibition.
  Evidence (PMID 32020029; Chlorocebus aethiops): Chloroquine is known to block virus infection by increasing endosomal pH required for virus/cell fusion, as well as interfering with the glycosylation of cellular receptors of SARS-CoV. Our time-of-addition assay demonstrated that chloroquine functioned at both entry, and at post-entry stages of the 2019-nCoV infection in Vero E6 cells

Camostat (chemical) down-regulates the activity of TMPRSS2 by chemical inhibition.
  Evidence (PMID 32142651; Homo sapiens, CACO-2 cell): Indeed, the clinically proven serine protease inhibitor camostat mesylate, which is active against TMPRSS2 (Kawase et al., 2012), partially blocked SARS-2-S-driven entry into Caco-2 (Figure S3 B) and Vero-TMPRSS2 cells (Figure 4 A). Full inhibition was attained when camostat mesylate and E-64d, an inhibitor of CatB/L, were added (Figure 4A; Figure S3B), indicating that SARS-2-S can use both CatB/L as well as TMPRSS2 for priming in these cell lines.

FURIN (Furin) up-regulates the activity of S (Spike glycoprotein, Severe acute respiratory syndrome coronavirus 2) by cleavage.
  Evidence (PMID 32362314; Homo sapiens, Calu-3 cell): Here, we report that the cellular protease furin cleaves the spike protein at the S1/S2 site and that cleavage is essential for S-protein-mediated cell-cell fusion and entry into human lung cells.

Host translation inhibitor nsp1 (Replicase polyprotein 1ab, Severe acute respiratory syndrome-related coronavirus) down-regulates the activity of IRF3 (indirect).
  Evidence (PMID 17715225; Homo sapiens): SARS-CoV nsp1 inhibits virus-dependent activation of IRF3 and IRF7.

Papain-like proteinase (Replicase polyprotein 1ab, Severe acute respiratory syndrome-related coronavirus) down-regulates the activity of IRF3 by binding.
  Evidence (PMID 17761676; Homo sapiens): PLpro interacts with IRF-3, and inhibits the phosphorylation and nuclear translocation of IRF-3, thereby disrupting the activation of type I IFN responses through either Toll-like receptor 3 or retinoic acid inducible gene I/melanoma differentiation-associated gene 5 pathways.

Papain-like proteinase (Replicase polyprotein 1ab, Severe acute respiratory syndrome-related coronavirus) down-regulates the activity of IRF3 by deubiquitination.
  Evidence (PMID 25481026; Homo sapiens): Here we show that PLpro also inhibits IRF3 activation at a step after phosphorylation and that this inhibition is dependent on the de-ubiquitination (DUB) activity of PLpro. We found that PLpro is able to block the type I IFN induction of a constitutively active IRF3, but does not inhibit IRF3 dimerization, nuclear localization or DNA binding. However, inhibition of PLpro's DUB activity by mutagenesis blocked the IRF3 inhibition activity of PLpro, suggesting a role for IRF3 ubiquitination in induction of a type I IFN innate immune response.

PRKACA (cAMP-dependent protein kinase catalytic subunit alpha) up-regulates FLNA by phosphorylation at Ser2152 (TRRRRAPsVANVGSH).
  Evidence (PMID 15228085; Homo sapiens): Site-directed mutagenesis analysis indicated that serine 2152 is the unique substrate in the c-terminal region of abp for endogenously activated pka.

N (Nucleoprotein, Severe acute respiratory syndrome-related coronavirus) down-regulates the activity of IRF3 (indirect).
  Evidence (PMID 17108024; Homo sapiens): The data presented here indicate that N protein inhibits interferon production, while ORF 3b and ORF 6 proteins are able to inhibit both interferon production and interferon signaling. IRF-3 activation is inhibited in cells that express ORF 3b, ORF 6, or N protein, and NF-κB is inhibited in cells expressing N protein.ORF 3b, ORF 6, and N proteins all effectively inhibit phosphorylation of IRF-3.SARS-CoV ORF 3b, ORF 6, and N proteins all inhibit activation of IRF-3 by phosphorylation and binding of IRF-3 to a promoter with IRF-3 binding sites.

N (Nucleoprotein, Severe acute respiratory syndrome-related coronavirus) represses the expression of Interferon-type-I (protein family) by transcriptional regulation (indirect).
  Evidence (PMID 17108024): The data presented here indicate that N protein inhibits interferon production, while ORF 3b and ORF 6 proteins are able to inhibit both interferon production and interferon signaling.

3b (ORF3b protein, Severe acute respiratory syndrome-related coronavirus) up-regulates the activity of MAP2K4 (indirect).
  Evidence (PMID 21561061; Homo sapiens): An enhanced phosphorylation of JNK and MEK4 was observed in cells expressing 3b ascompared to control cells expressing GFP

3b (ORF3b protein, Severe acute respiratory syndrome-related coronavirus) down-regulates the activity of IRF3 (indirect).
  Evidence (PMID 17108024; Homo sapiens): The data presented here indicate that N protein inhibits interferon production, while ORF 3b and ORF 6 proteins are able to inhibit both interferon production and interferon signaling. IRF-3 activation is inhibited in cells that express ORF 3b, ORF 6, or N protein, and NF-κB is inhibited in cells expressing N protein.ORF 3b, ORF 6, and N proteins all effectively inhibit phosphorylation of IRF-3.SARS-CoV ORF 3b, ORF 6, and N proteins all inhibit activation of IRF-3 by phosphorylation and binding of IRF-3 to a promoter with IRF-3 binding sites.

3b (ORF3b protein, Severe acute respiratory syndrome-related coronavirus) represses the expression of Interferon-type-I (protein family) by transcriptional regulation (indirect).
  Evidence (PMID 17108024): The data presented here indicate that N protein inhibits interferon production, while ORF 3b and ORF 6 proteins are able to inhibit both interferon production and interferon signaling.

6 (ORF6 protein, Severe acute respiratory syndrome-related coronavirus) down-regulates the activity of IRF3 (indirect).
  Evidence (PMID 17108024; Homo sapiens): The data presented here indicate that N protein inhibits interferon production, while ORF 3b and ORF 6 proteins are able to inhibit both interferon production and interferon signaling. IRF-3 activation is inhibited in cells that express ORF 3b, ORF 6, or N protein, and NF-κB is inhibited in cells expressing N protein.ORF 3b, ORF 6, and N proteins all effectively inhibit phosphorylation of IRF-3.SARS-CoV ORF 3b, ORF 6, and N proteins all inhibit activation of IRF-3 by phosphorylation and binding of IRF-3 to a promoter with IRF-3 binding sites.

6 (ORF6 protein, Severe acute respiratory syndrome-related coronavirus) represses the expression of Interferon-type-I (protein family) by transcriptional regulation (indirect).
  Evidence (PMID 17108024): The data presented here indicate that N protein inhibits interferon production, while ORF 3b and ORF 6 proteins are able to inhibit both interferon production and interferon signaling.

8a (ORF8a protein, Severe acute respiratory syndrome-related coronavirus) down-regulates the activity of IRF3 by binding.
  Evidence (PMID 29294448; Homo sapiens): Accessory proteins 8b and 8ab of severe acute respiratory syndrome coronavirus suppress the interferon signaling pathway by mediating ubiquitin-dependent rapid degradation of interferon regulatory factor 3.We also found that proteins 8b and 8ab could physically interact with IRF3. Overexpression of 8b and 8ab resulted in the reduction of poly (I:C)-induced IRF3 dimerization and inhibition of the IFN-β signaling pathway.

8b (ORF8b protein, Severe acute respiratory syndrome-related coronavirus) down-regulates the activity of IRF3 by binding.
  Evidence (PMID 29294448; Homo sapiens): Accessory proteins 8b and 8ab of severe acute respiratory syndrome coronavirus suppress the interferon signaling pathway by mediating ubiquitin-dependent rapid degradation of interferon regulatory factor 3.We also found that proteins 8b and 8ab could physically interact with IRF3. This counteracting effect was partially mediated by protein 8b/8ab-induced degradation of IRF3 in a ubiquitin-proteasome-dependent manner. Taken together, we propose that SARS-CoV may exploit the unique functions of proteins 8b and 8ab as novel mechanisms to overcome the effect of IFN response during virus infection..

TMPRSS4 (Transmembrane protease serine 4) up-regulates the activity of S (Spike glycoprotein, Severe acute respiratory syndrome coronavirus 2) by cleavage.
  Evidence (PMID 32404436; Homo sapiens): TMPRSS2 and TMPRSS4 serine proteases mediate this process by inducing cleavage of the S protein and enhancing membrane fusion.

SACM1L (Phosphatidylinositol-3-phosphatase SAC1) down-regulates the quantity of phosphatidylinositol 4-phosphate (small molecule) by chemical modification.
  Evidence (PMID 22253445; Chlorocebus aethiops): To investigate whether kinase activity could account for the different effects of the PI kinases on SARS-CoV S-mediated entry and to test whether PI4P lipids directly regulate viral entry independent of PI4KB, VeroE6 cells were transiently transfected with the SAC1 gene, a PI phosphatase that specifically converts PI4P lipids back to PI (27). These results indicate that PI4P is indispensable for SARS-CoV S-mediated entry and suggest that PI4KB mediates SARS-CoV S entry by regulating the level of cellular PI4P.

SACM1L down-regulates Receptor_mediated_ endocytosis (phenotype) (indirect).
  Evidence (PMID 22253445; Chlorocebus aethiops, Vero cell): Ectopic Expression of Sac1 Phosphatase Inhibits SARS-CoV S-mediated Entry

PI4KB (Phosphatidylinositol 4-kinase beta) up-regulates the quantity of phosphatidylinositol 4-phosphate (small molecule) by chemical modification.
  Evidence (PMID 22253445; Chlorocebus aethiops): Interestingly, we found that PI4P, the product of PI4KB catalysis, creates a lipid microenvironment that is required for SARS-CoV S-mediated entry.

PI4KB up-regulates Receptor_mediated_ endocytosis (phenotype) (indirect).
  Evidence (PMID 22253445; Chlorocebus aethiops, Vero cell): PI4KB knockdown inhibits SARS-CoV S-mediated entry, whereas PI3KR1 knockdown increases SARS-CoV S-mediated entry

phosphatidylinositol 4-phosphate (small molecule) up-regulates Receptor_mediated_ endocytosis (phenotype) (indirect).
  Evidence (PMID 22253445; Chlorocebus aethiops): Further research suggested that PI4P plays an essential role in SARS-CoV spike-mediated entry, which is regulated by the PI4P lipid microenvironment.

TMPRSS2 (Transmembrane protease serine 2) up-regulates the activity of S (Spike glycoprotein, Severe acute respiratory syndrome coronavirus 2) by cleavage.
  Evidence (PMID 32142651; Homo sapiens): Here, we demonstrate that SARS-CoV-2 uses the SARS-CoV receptor ACE2 for entry and the serine protease TMPRSS2 for S protein priming. The Cellular Serine Protease TMPRSS2 Primes SARS-2- S for Entry, and a Serine Protease Inhibitor Blocks SARS-CoV-2 Infection of Lung Cells

TMPRSS2 up-regulates the activity of S (Spike glycoprotein, Severe acute respiratory syndrome-related coronavirus) by cleavage.
  Evidence (PMID 32142651; Homo sapiens): Here, we demonstrate that SARS-CoV-2 uses the SARS-CoV receptor ACE2 for entry and the serine protease TMPRSS2 for S protein priming.

CTSL (Procathepsin L) up-regulates the activity of S (Spike glycoprotein, Severe acute respiratory syndrome coronavirus 2) by cleavage.
  Evidence (PMID 32142651; Homo sapiens, CACO-2 cell): SARS-2-S can use both CatB/L as well as TMPRSS2 for priming in these cell lines.

CTSL up-regulates the activity of S (Spike glycoprotein, Severe acute respiratory syndrome-related coronavirus) by cleavage.
  Evidence (PMID 16081529; in vitro): A cell-free membrane-fusion system demonstrates that engagement of receptor followed by proteolysis is required for SARS-CoV membrane fusion and indicates that cathepsin L is sufficient to activate membrane fusion by SARS-CoV S. These results suggest that SARS-CoV infection results from a unique, three-step process: receptor binding and induced conformational changes in S glycoprotein followed by cathepsin L proteolysis within endosomes. The requirement for cathepsin L proteolysis identifies a previously uncharacterized class of inhibitor for SARS-CoV infection.

CTSB (Cathepsin B) up-regulates the activity of S (Spike glycoprotein, Severe acute respiratory syndrome coronavirus 2) by cleavage.
  Evidence (PMID 32142651; Homo sapiens, CACO-2 cell): SARS-2-S can use both CatB/L as well as TMPRSS2 for priming in these cell lines.

S (Spike glycoprotein, Severe acute respiratory syndrome coronavirus 2) down-regulates the activity of ACE2 by binding.
  Evidence (PMID 32125455; Homo sapiens): SARS-CoV and likely SARS-CoV-2 lead to downregulation of the ACE2 receptor, but not ACE, through binding of the spike protein with ACE2. This leads to viral entry and replication, as well as severe lung injury.

FLNA (Filamin-A) up-regulates the activity of MAP2K4 by binding.
  Evidence (PMID 20156194; Homo sapiens): We used Filamin-A-deficient cells to show that Filamin A enhances MKK7 activation and is important for synergistic stress-induced JNK activation in vivo. Thus Filamin A is a novel member of the group of scaffold proteins whose function is to link two MAPKKs together and promote JNK activation. The present study provides evidence that Filamin A is one of the 'binder' molecules presumed to directly and closely connect MKK4 and MKK7 so that they can mediate this tyrosine/threonine phosphorylation. We showed that Filamin A (as well as Filamin B and C) associate with MKK7 and MKK4, but not with JNK1 itself

FLNA up-regulates MAP2K4 by binding.
  Evidence (PMID 9006895; Homo sapiens, melanoma cell): Sek-1 binds directly and specifically to the actin-binding protein abp-280. As a consequence, active sek-1 is capable of phosphorylating and activating in vitro added bacterial recombinant sapk.

FLNA up-regulates the activity of MAP2K7 by binding.
  Evidence (PMID 20156194; Homo sapiens): We used Filamin-A-deficient cells to show that Filamin A enhances MKK7 activation and is important for synergistic stress-induced JNK activation in vivo. Thus Filamin A is a novel member of the group of scaffold proteins whose function is to link two MAPKKs together and promote JNK activation. The present study provides evidence that Filamin A is one of the 'binder' molecules presumed to directly and closely connect MKK4 and MKK7 so that they can mediate this tyrosine/threonine phosphorylation. We showed that Filamin A (as well as Filamin B and C) associate with MKK7 and MKK4, but not with JNK1 itself

FLNA up-regulates the activity of MAPK8 (indirect).
  Evidence (PMID 18667433; Homo sapiens): Additionally, the association of Ror2 with the actin-binding protein filamin A is required for Wnt5a-induced JNK activation and polarized cell migration.

MAP2K4 (Dual specificity mitogen-activated protein kinase kinase 4) up-regulates the activity of MAP2K4 by phosphorylation at Thr261 (LVDSIAKtRDAGCRP), Ser257 (ISGQLVDsIAKTRDA).
  Evidence (PMID 9162092; in vitro): Ser221 and, to a lesser extent, Thr225 in MKK4 as necessary sites for basal and MEKK-induced autophosphorylation and activation of MKK4.

MAP2K4 up-regulates the activity of MAPK8 by phosphorylation at Tyr185 (TSFMMTPyVVTRYYR), Thr183 (AGTSFMMtPYVVTRY).
  Evidence (PMID 11062067; in vitro): Stress-activated protein kinase 1 (SAPK1), also called c-Jun N-terminal kinase (JNK), becomes activated in vivo in response to pro-inflammatory cytokines or cellular stresses. Its full activation requires the phosphorylation of a threonine and a tyrosine residue in a Thr-Pro-Tyr motif, which can be catalysed by the protein kinases mitogen-activated protein kinase kinase (MKK)4 and MKK7. Here we report that MKK4 shows a striking preference for the tyrosine residue (Tyr-185), and MKK7 a striking preference for the threonine residue (Thr-183) in three SAPK1/JNK1 isoforms tested (JNK1 alpha 1, JNK2 alpha 2 and JNK3 alpha 1).
  Evidence (PMID 9724739; Homo sapiens, HEK-293 cell): MKK4/7, in turn, phosphorylates JNK on residues 183 and 185 (17 –20). Activated JNK phosphorylates its substrates, c-Jun, ATF2, ELK1, and p53

IRF3 (Interferon regulatory factor 3) increases the expression of Interferon-type-I (protein family) by transcriptional regulation (indirect).
  Evidence (PMID 20610653; Mus musculus): Type 1 IFNs are induced in a cell type-specific manner through Toll-like receptor and RIG-I-like receptor pathways, both of which activate interferon regulatory factors (IRFs) and nuclear factor _B (NF-_B) transcription factors.

IRF3 up-regulates Immune_response (phenotype) (indirect).
  Evidence (PMID 12692549; Homo sapiens): The transcription factors interferon regulatory factor 3 (IRF3) and NF-B are required for the expression of many genes involved in the innate immune response.

ACE2 up-regulates Receptor_mediated_ endocytosis (phenotype) (indirect).
  Evidence (PMID 18554741; Homo sapiens): Endocytosis of the Receptor-Binding Domain of SARS-CoV Spike Protein Together With Virus Receptor ACE2. Here, we demonstrate that the RBD spike protein alone can be internalized together with ACE2. We propose that after binding to ACE2, the RBD spike protein activates the ACE2 mediated cellular endocytosis signal pathway, by which SARS-CoV enters the susceptible cells.

ACE2 up-regulates Membrane_fusion (phenotype) (indirect).
  Evidence (PMID 32231345; Homo sapiens; doi.org/10.1101/2020.03.09.983247): Unlike SARS-CoV, live SARS-CoV-2-infected cells were found to form typical syncytium, suggesting that SARS-CoV-2 may mainly utilize the plasma membrane fusion pathway to enter and replicate inside host cells. Consistently, in the cell–cell fusion system, SARS-CoV-2 S protein could effectively mediate the formation of syncytium between the effector cell and the target cell in the absence of an exogenous proteolytic enzyme, e.g., trypsin, while SARS-CoV S protein could not. Actually, the plasma membrane fusion pathway is more efficient than the endosomal membrane fusion pathway for most viruses because the latter is more prone to activating the host cell antiviral immunity.

ACE2 up-regulates the quantity of Angiotensin 1-7 by cleavage.
  Evidence (PMID 32201502; Homo sapiens): At first, ACE2 has been demonstrated to induce conversion of Ang I into Ang (1–7) by means of intermediate production of Ang (1–9), a fragment with unknown function.

CoV2 spike protein-NRP1 (complex: NRP1, S) up-regulates Receptor_mediated_ endocytosis (phenotype).
  Evidence (PMID 33082293; Mus musculus, olfactory epithelium): NRP mediates entry of nanoparticles coated with SARS-CoV-2 (SARS-2) S–derived CendR peptides into cultured cells, olfactory epithelium, and the central nervous system of mice.

Interferon-type-I (protein family: IFNA1, IFNA2, IFNA10, IFNA7, IFNA21, IFNA5, IFNA14, IFNA17, IFNB1, IFNW1, IFNA6, IFNA4, IFNA16, IFNA8, IFNK) increases the expression of IFITMs (protein family) by transcriptional regulation (indirect).
  Evidence (PMID 25599080; Homo sapiens): The IFITM (interferon-induced transmembrane) proteins comprise a family of interferon-induced antiviral cell-intrinsic restriction factors with high constitutive expression in many cells, including barrier epithelial cells. As their names imply, the expression of human IFITM1, IFITM2, and IFITM3 is also strongly upregulated by both type I and type II interferons

MAP2K7 (Dual specificity mitogen-activated protein kinase kinase 7) up-regulates MAPK8 by phosphorylation at Tyr185 (TSFMMTPyVVTRYYR), Thr183 (AGTSFMMtPYVVTRY).
  Evidence (PMID 9312068; Homo sapiens): Jnk is activated by jnk-activating kinase 1 (jnkk1), a dual specificity protein kinase that phosphorylates jnk on threonine 183 and tyrosine 185 residues.
  Evidence (PMID 11062067; Homo sapiens): Jnk full activation requires the phosphorylation of a threonine and a tyrosine residue in a thr-pro-tyr motif, which can be catalysed by the protein kinases mitogen-activated protein kinase kinase (mkk)4 and mkk7. Mkk7 shows a striking preference for the threonine residue (thr-183).

Angiotensin 1-7 (Angiotensinogen) up-regulates the activity of MAS1 by binding.
  Evidence (PMID 23488800; Homo sapiens): Recent advances have improved our understanding of the renin-angiotensin system (RAS). These have included the recognition that angiotensin (Ang)-(1-7) is a biologically active product of the RAS cascade. The identification of the ACE homologue ACE2, which forms Ang-(1-7) from Ang II, and the GPCR Mas as an Ang-(1-7) receptor have provided the necessary biochemical and molecular background and tools to study the biological significance of Ang-(1-7).

MAPK8 (Mitogen-activated protein kinase 8) up-regulates IRF3 by phosphorylation at Ser173 (PCPQPLRsPSLDNPT).
  Evidence (PMID 19153595; Homo sapiens): In this study, we show that another kinase, c-jun-nh(2)-terminal kinase (jnk), phosphorylates irf3 on its n-terminal serine 173 residuejnk1 can synergize the action of irf3(5d), but not the s173a-irf3(5d) mutant

S (Spike glycoprotein, Severe acute respiratory syndrome-related coronavirus) down-regulates the activity of ACE2 by binding.
  Evidence (PMID 18554741; Chlorocebus aethiops): Cell entry of severe acute respiratory syndrome coronavirus (SARS-CoV) is mediated by the viral spike (S) protein. Amino acids 319-510 on the S protein have been mapped as the receptor-binding domain (RBD), which mediates binding to the SARS-CoV receptor angiotensin converting enzyme 2 (ACE2) on SARS-CoV susceptible cells. Here, we demonstrate that the RBD spike protein alone can be internalized together with ACE2. We propose that after binding to ACE2, the RBD spike protein activates the ACE2 mediated cellular endocytosis signal pathway, by which SARS-CoV enters the susceptible cells.
  Evidence (PMID 14670965; Homo sapiens): The coronavirus spike (S) protein mediates infection of receptor-expressing host cells and is a critical target for antiviral neutralizing antibodies. Angiotensin-converting enzyme 2 (ACE2) is a functional receptor for the coronavirus (severe acute respiratory syndrome (SARS)-CoV) that causes SARS. Here we demonstrate that a 193-amino acid fragment of the S protein (residues 318-510) bound ACE2 more efficiently than did the full S1 domain (residues 12-672). Smaller S protein fragments, expressing residues 327-510 or 318-490, did not detectably bind ACE2.
  Evidence (PMID 16988814; Homo sapiens): In acute lung injury, such as acid aspiration, pneumonia, or sepsis, the generation of ANG II from ANG I is enhanced by ACE, and ANG II induces acute lung failure through stimulation of the AT1 receptor, while ACE2 and ANG II type 2 receptor negatively regulate this pathway and protect from acute lung failure. On the other hand, SARS-CoV infection is mediated through binding of the SARS-Spike protein to ACE2 or L-SIGN and down-regulates the protective molecule ACE2, and thus leads to severe lung injury and acute lung failure

Spike protein-ACE2 (complex: S, ACE2) up-regulates Receptor_mediated_ endocytosis (phenotype) (indirect).
  Evidence (PMID 18554741; Homo sapiens): Endocytosis of the Receptor-Binding Domain of SARS-CoV Spike Protein Together With Virus Receptor ACE2. Here, we demonstrate that the RBD spike protein alone can be internalized together with ACE2. We propose that after binding to ACE2, the RBD spike protein activates the ACE2 mediated cellular endocytosis signal pathway, by which SARS-CoV enters the susceptible cells.

Spike protein-ACE2 (complex) up-regulates AP-2/clathrin vescicle (complex) (indirect).
  Evidence (PMID 17522231): These results suggest that when SARS-CoV binds ACE2 it is internalized and penetrates early endosomes in a clathrin-dependent manner  The clathrin-dependent endocytosis is initiated by the binding of adaptor protein 2 (AP2) complexes to the cytoplasmic tail of the cell-surface receptors, which recruits clathrins

CoV2 Spike protein-ACE2 (complex: S, ACE2) up-regulates Receptor_mediated_ endocytosis (phenotype) (indirect).
  Evidence (PMID 32221306; Homo sapiens): We demonstrated that SARS-CoV-2 S protein entry on 293/hACE2 cells is mainly mediated through endocytosis, and that PIKfyve, TPC2, and cathepsin L are critical for virus entry. We further found that SARS-CoV-2 S protein could trigger syncytia in 293/hACE2 cells independent of exogenous protease.

CoV2 Spike protein-ACE2 (complex) up-regulates Membrane_fusion (phenotype) (indirect).
  Evidence (PMID 32231345; Homo sapiens; doi.org/10.1101/2020.03.09.983247): Unlike SARS-CoV, live SARS-CoV-2-infected cells were found to form typical syncytium, suggesting that SARS-CoV-2 may mainly utilize the plasma membrane fusion pathway to enter and replicate inside host cells. Consistently, in the cell-cell fusion system, SARS-CoV-2 S protein could effectively mediate the formation of syncytium between the effector cell and the target cell in the absence of an exogenous proteolytic enzyme, e.g., trypsin, while SARS-CoV S protein could not. Actually, the plasma membrane fusion pathway is more efficient than the endosomal membrane fusion pathway for most viruses because the latter is more prone to activating the host cell antiviral immunity.
  Evidence (PMID 32221306; Homo sapiens): We demonstrated that SARS-CoV-2 S protein entry on 293/hACE2 cells is mainly mediated through endocytosis, and that PIKfyve, TPC2, and cathepsin L are critical for virus entry. We further found that SARS-CoV-2 S protein could trigger syncytia in 293/hACE2 cells independent of exogenous protease.

CoV2 Spike protein-ACE2 (complex) up-regulates AP-2/clathrin vescicle (complex) (indirect).
  Evidence (PMID 17522231): These results suggest that when SARS-CoV binds ACE2 it is internalized and penetrates early endosomes in a clathrin-dependent manner  The clathrin-dependent endocytosis is initiated by the binding of adaptor protein 2 (AP2) complexes to the cytoplasmic tail of the cell-surface receptors, which recruits clathrins

IFITMs (protein family: IFITM5, IFITM1, IFITM3, IFITM2) down-regulates the activity of S (Spike glycoprotein, Severe acute respiratory syndrome-related coronavirus) (indirect).
  Evidence (PMID 29263263; Homo sapiens, HEK-293 cell, Huh-7.5 cell): All three IFITMs significantly inhibited the infection by lentiviral particles pseudotyped with IAV hemagglutinin 1 (H1) and neuraminidase 1 (N1) (IAVpp), Spike protein (S) of HCoV-229E (229Epp), HCoV-NL63 (NL63pp), SARS-CoV (SARSpp), and MERS-CoV (MERSpp) in both HEK293 (Fig. 1B) and Huh7.5 (Fig. 1C) cells.

MAS1 (Proto-oncogene Mas) up-regulates the activity of FLNA by binding.
  Evidence (PMID 26460884; Homo sapiens): We further determined that GPCRs, AT1R, and MAS directly recruited FLNa and promoted its phosphorylation by cellular S/T kinases in an agonist-dependent manner. Our studies thus provide a structural framework for filamin in GPCR signaling, potentially regulating a variety of cellular responses. MAS likely binds filamin constitutively and hence leads to constitutive filamin phosphorylation. These results emphasize that it is the active receptor that mediates filamin phosphorylation by PKA or other cellular S/T kinases

MAS1 down-regulates the activity of AGTR1 by binding.
  Evidence (PMID 15809376; Homo sapiens, HEK-293 cell): our findings demonstrate that the protein encoded by the Mas proto-oncogene exhibits direct antagonistic properties on the AT1 receptor in vitro and that this oligomeric interaction may represent a natural state for these receptors in vivo in some tissues. the present findings in native tissues suggest that the Mas receptor can act as an in vivo functional antagonist of the AT1 receptor owing to formation of a hetero-oligomeric complex

MAS1 down-regulates Inflammation (phenotype) (indirect).
  Evidence (PMID 23488800; Homo sapiens): The discovery that Ang-(1-7) offsets the major biological effects of Ang II has contributed to the realization that the RAS is composed of two opposing axes. The first axis is constituted by the enzyme ACE, with Ang II as the end product, and the AT1 receptor as the main effector mediating the biological actions of Ang II. The second axis results from ACE2-mediated hydrolysis of Ang II, leading to production of Ang-(1-7), with Mas receptor as the main effector conveying the vasodilator, antiproliferative, anti-inflammatory and anti-fibrotic effects of Ang-(1-7). Activation of the ACE2/Ang-(1-7)/Mas axis decreases inflammatory cell function and fibrogenesis in diverse models of human diseases.

AP-2/clathrin vescicle (complex: 1-phosphatidyl-1D-myo-inositol 4,5-bisphosphate, CLTA, CLTB, CLTCL1, CLTC, AP-2 complex) up-regulates Receptor_mediated_ endocytosis (phenotype) (indirect).
  Evidence (PMID 17522231): These results suggest that when SARS-CoV binds ACE2 it is internalized and penetrates early endosomes in a clathrin-dependent manner  The clathrin-dependent endocytosis is initiated by the binding of adaptor protein 2 (AP2) complexes to the cytoplasmic tail of the cell-surface receptors, which recruits clathrins

AGTR1 (Type-1 angiotensin II receptor) up-regulates Inflammation (phenotype) (indirect).
  Evidence (PMID 32201502; Homo sapiens): Ang II binding to AT1 receptors has been implicated in inflammatory responses. Activation of this Ang II–AT1 receptor-dependent pathway is widely accepted to lead to organ damage and fibrosis.

AGTR1 up-regulates Fibrosis (phenotype) (indirect).
  Evidence (PMID 32201502; Homo sapiens): Ang II binding to AT1 receptors has been implicated in inflammatory responses. Activation of this Ang II–AT1 receptor-dependent pathway is widely accepted to lead to organ damage and fibrosis.

Genes: 3b, 6, 8a, 8b, ACE2, AGT, AGTR1, AP2A2, AP2B1, AP2M1, AP2S1, CLTA, CLTB, CLTC, CLTCL1, CTSB, CTSL, FLNA, FURIN, IFITM1, IFITM2, IFITM3, IFITM5, IFNA1, IFNA10, IFNA14, IFNA16, IFNA17, IFNA2, IFNA21, IFNA4, IFNA5, IFNA6, IFNA7, IFNA8, IFNB1, IFNK, IFNW1, IRF3, MAP2K4, MAP2K7, MAPK8, MAS1, N, NRP1, PI4KB, PRKACA, S, SACM1L, TMPRSS2, TMPRSS4, rep